Reaction: reduced [NADPH--hemoprotein reductase] (MNXM1090405) + cholesterol (MNXM726122) + O2 (MNXM735438) = oxidized [NADPH--hemoprotein reductase] (MNXM1090406) + 7alpha-hydroxycholesterol (MNXM39189) + H2O (WATER)
Not balanced or not checked.

The same reaction in each source database:
- Rhea: cholesterol + reduced [NADPH--hemoprotein reductase] + O2 = 7alpha-hydroxycholesterol + oxidized [NADPH--hemoprotein reductase] + H2O + H(+)

Names: cholesterol 7alpha-monooxygenase
EC numbers: 1.14.14.23 (cholesterol 7alpha-monooxygenase)
Source identifiers: Rhea 21812
MetaNetX MNXR166169
